Pathway figure: Biological activities of triterpenoids and saponins in animals
Paper: Metabolic and functional diversity of saponins, biosynthetic intermediates and semi-synthetic derivatives. Tessa Moses, et al. Crit Rev Biochem Mol Biol. 2014 Nov;49(6):439-462. PMC4266039, F7
Text mining of the figure suggests these Homo sapiens genes: STAT3, CXCR4, CXCL1, EGFR, MMP9, ICAM1, BCL2

Caption: Overview of biological activities of triterpenoids and saponins in animals. The structures of representative compounds for each activity are given, together with the various molecular targets and affected pathways. Gene, pathway or metabolite activation and inhibition are indicated by arrow heads and blunt ends, respectively. Akt, serine/threonine-specific protein kinase; Bcl2, B-cell lymphoma 2; bFGF, basic fibroblast growth factor; cIAP, cellular inhibitor of apoptosis; COX-2, cyclooxygenase-2; CTL, cytotoxic T-lymphocyte; CXCR4/CXCL12, C-X-C chemokine receptor type 4 complex with C-X-C motif chemokine 12; DR, death receptor; EGFR, epidermal growth factor receptor; ICAM-1, intercellular adhesion molecule 1; IFN-γ, interferon γ; IgG, immunoglobulin G; IKK, IκB kinase; IL-2, interleukin 2; i-NOS, inducible nitric oxide synthase; MMP9, matrix metalloproteinase 9; NF-κB, nuclear factor kappa-light-chain-enhancer of activated B cells; Nrf2-ARE, nuclear factor (erythroid-derived 2)-like 2, antioxidant responsive element; PDGF, platelet-derived growth factor; PPARγ, peroxisome proliferator-activated receptor-γ; STAT3, signal transducer and activator of transcription 3; Th1, T helper 1; VEGF, vascular endothelial growth factor.
